Text mining of the figure suggests these Homo sapiens genes: FOXO1, PDK4, VDAC1, IRS1

Caption: A graphical representation demonstrating the role of PDK4 in obesity-induced MAM formation and skeletal muscle IR. In skeletal muscle, PDK4 interacts with and stabilizes the IP3R1-GRP75-VDAC1 complex at the MAM interface. In physiological conditions, PDK4 is expressed at low levels, and moderate Ca2+ transfer from ER to mitochondria via the IP3R1-GRP75-VDAC1 complex formation stimulates mitochondrial ATP production. However, obesity- or free fatty acid (FFA)–induced overexpression of PDK4 via Foxo1 activation augments MAM formation and promotes mitochondrial Ca2+ accumulation, mitochondrial dysfunction, and ER stress. Subsequently, ER stress-mediated JNK activation leads to inhibition of the insulin signaling pathway.
Paper: PDK4 Augments ER–Mitochondria Contact to Dampen Skeletal Muscle Insulin Signaling During Obesity. Themis Thoudam, et al. Diabetes. 2019 Mar;68(3):571-586. PMC6385748, F7
Pathway figure: Graphical representation demonstrating the role of PDK4 in obesity-induced MAM formation and skeletal muscle IR
